A lipid-related gene of Drosophila melanogaster (LIPID MAPS Proteome Database).

Similarity: Belongs to the nuclear hormone receptor family.
Similarity: Contains nuclear receptor DNA-binding domain.
GO function: ecdysteroid hormone receptor activity (IEA); sequence-specific DNA binding (IEA); steroid binding (IEA); zinc ion binding (IEA)
GO component: nucleus (IEA)
Domains: Ecdystd_rcpt; Nuclear hormone receptor, ligand-binding; Nuclear hormone receptor, ligand-binding, core; Steroid hormone receptor; Zinc finger, NHR/GATA-type; Zinc finger, nuclear hormone receptor-type

Name of this entry: EcR, Ecdysone receptor (Drosophila melanogaster).